# hsa-miR-660-3p

Organism: Mus musculus
Source: miRTarBase
Content: experimentally tested microRNA to target interactions; genes are those of the organism named

Weak evidence from HITS-CLIP聽, PMID 24038734 (2):
- Slc38a5 (solute carrier family 38, member 5)
- Timp3 (tissue inhibitor of metalloproteinase 3)
